Relations of Homo sapiens THSD7A in Comparative Toxicogenomics Database, through Pathway Commons
Gene-to-gene relations here were derived automatically, often by joining two papers through a shared chemical. They need not mean that one gene acts on the other.

THSD7A has its expression controlled by NOG [PMID 27188386]; PPARA [PMID 19710929]; RGS2 [PMID 34170685].
THSD7A has its state changed by CXCL8 [PMID 25435355, 28238931]; HSPA1A [PMID 25435355, 31730894].
THSD7A is affected by 17beta-estradiol [PMID 17404688]; 2-palmitoylglycerol [PMID 37199045]; 5-fluorouracil [PMID 24737281]; Aflatoxin B2 alpha [PMID 30157460]; O-methyleugenol [PMID 32234424]; Selenium [PMID 19244175]; Vitamin E [PMID 19244175]; acrylamide [PMID 32763439]; aflatoxin B1 [PMID 22100608, 27153756, 30157460]; all-trans-retinoic acid [PMID 21934132, 23724009]; benzo[a]pyrene [PMID 25435355, 26001963, 27901495, 30157460, 32234424]; benzo[e]pyrene [PMID 30157460]; beryllium sulfate [PMID 35679967]; bis(2-ethylhexyl) phthalate [PMID 31163220]; bisphenol A [PMID 31601247]; butanal [PMID 26079696]; cobalt dichloride [PMID 19376846]; copper(II) oxide [PMID 22077320]; cyclosporin A [PMID 20106945, 27989131]; dorsomorphin [PMID 27188386]; entinostat [PMID 26272509, 27188386]; fulvestrant [PMID 31601247]; mercury dibromide [PMID 26272509, 27188386]; methapyrilene [PMID 30157460]; methylmercury chloride [PMID 28001369].
THSD7A is affected by p-chloromercuribenzoic acid [PMID 26272509, 27188386]; phenylmercury acetate [PMID 26272509, 27188386]; pirinixic acid [PMID 19710929]; progesterone [PMID 17404688, 20864642]; silicon dioxide [PMID 25895662]; sunitinib [PMID 31533062]; trichostatin A [PMID 24935251]; triclosan [PMID 30510588]; valproic acid [PMID 19101580, 24383497, 24935251, 25979313, 26272509, 28001369 and 1 more].